wdr19 (ZFIN:ZDB-GENE-090313-277)
Organism: Danio rerio
Type: Gene Ontology causal activity model

Annotated activities:
- wdr19 acts causally upstream of or within cilium assembly [PMID 29121203]